dnaA (Chromosomal replication initiator protein DnaA, dnaA, UniProt P03004)

Organism: Escherichia coli K-12

Function:
Plays a key role in the initiation and regulation of chromosomal replication. Binds in an ATP-dependent fashion to the origin of replication (oriC) to initiate formation of the DNA replication initiation complex exactly once per cell cycle. Binds the DnaA box (consensus sequence 5'-TTATC[CA]A[CA]A-3'); subsequent binding of DNA polymerase III subunits leads to replisome formation. The DnaA-ATP form converts to DnaA-ADP; once converted to ADP the protein cannot initiate replication, ensuring only 1 round of replication per cell cycle. DnaA can inhibit its own gene expression as well as that of other genes such as dam, rpoH, ftsA and mioC.

Reactions it takes part in:
dnaA + Adenosine triphosphate => DnaA-ATP transcriptional dual regulator
Chromosomal replication initiator protein DnaA => dnaA